Organism: Homo sapiens

Regulation collected from pathway and interaction resources:
1. AR (Androgen receptor) regulates transcription of [this gene product] [HTRIdb; PMID 20610535]
2. Small molecules without a cited paper, each acts on [this gene product]: 60838 [CancerDrugsDB]

Intercellular roles and location: intracellular

Target: C8orf34
Identifier: Q49A92
Protein name: Uncharacterized protein C8orf34